One subsystem of Irani2015 - Genome-scale metabolic model of P.pastoris N-glycosylation (BioModels BIOMD0000001096), a genome-scale metabolic model of Komagataella pastoris: 22 reactions.

reaction | equation | compartment | EC | gene rule | PMID
L-Cystine ER transport | L-Cystine_C6H12N2O4S2 [ER] ⇌ L-Cystine_C6H12N2O4S2 [cytosol] | several | - | - | -
CoA ER transport | CoA_C21H36N7O16P3S [ER] ⇌ CoA_C21H36N7O16P3S [cytosol] | several | - | - | -
Palmitoyl-CoA ER transport | Palmitoyl-CoA_C37H66N7O17P3S [cytosol] ⇌ Palmitoyl-CoA_C37H66N7O17P3S [ER] | several | - | - | -
Acetate ER transport | Acetate_C2H4O2 [ER] ⇌ Acetate_C2H4O2 [cytosol] | several | - | - | -
UMP ER transport | UMP_C9H13N2O9P [ER] → UMP_C9H13N2O9P [cytosol] | several | - | - | -
Orthophosphate ER transport | Orthophosphate_H3O4P [ER] + H+_H [ER] ⇌ Orthophosphate_H3O4P [cytosol] + H+_H [cytosol] | several | - | - | -
ADP ER transport | ATP_C10H16N5O13P3 [cytosol] + ADP_C10H15N5O10P2 [ER] + H+_H [ER] ⇌ ADP_C10H15N5O10P2 [cytosol] + H+_H [cytosol] + ATP_C10H16N5O13P3 [ER] | several | - | - | -
ATP ER transport | ATP_C10H16N5O13P3 [cytosol] ⇌ ATP_C10H16N5O13P3 [ER] | several | - | - | -
ADP ER transport | ADP_C10H15N5O10P2 [cytosol] ⇌ ADP_C10H15N5O10P2 [ER] | several | - | - | -
H2O ER transport | H2O_H2O [vacuole] ⇌ H2O_H2O [ER] | several | - | - | -
H2O2 ER transport | H2O2_H2O2 [ER] ⇌ H2O2_H2O2 [cytosol] | several | - | - | -
1-Phosphatidyl-D-myo-inositol ER transport | 1-Phosphatidyl-D-myo-inositol_C11H17O13PR2 [ER] ⇌ 1-Phosphatidyl-D-myo-inositol_C11H17O13PR2 [cytosol] | several | - | - | -
CDP ER transport | CDP_C9H15N3O11P2 [ER] ⇌ CDP_C9H15N3O11P2 [cytosol] | several | - | - | -
UDP-glucose ER transport | UDP-glucose_C15H24N2O17P2 [cytosol] ⇌ UDP-glucose_C15H24N2O17P2 [ER] | several | - | - | -
GDP-mannose ER transport | GDP-mannose_C16H25N5O16P2 [cytosol] ⇌ GDP-mannose_C16H25N5O16P2 [ER] | several | - | - | -
CTP ER transport | CTP_C9H16N3O14P3 [cytosol] ⇌ CTP_C9H16N3O14P3 [ER] | several | - | - | -
M5-DLO FLippase | (GlcNAc)2(Man)4(PP-Dol)1 [cytosol] ⇌ (GlcNAc)2(Man)4(PP-Dol)1 [ER] | several | - | - | -
MPD FLippase | Dolichyl phosphate D-mannose_C26H47O9P(C5H8)n [cytosol] ⇌ Dolichyl phosphate D-mannose_C26H47O9P(C5H8)n [ER] | several | - | - | -
Simple dolichyl phosphate diffusion | Dolichyl phosphate_C20H37O4P(C5H8)n [cytosol] ⇌ Dolichyl phosphate_C20H37O4P(C5H8)n [ER] | several | - | - | -
GPD FLippase | Dolichyl beta-D-glucosyl phosphate_C26H47O9P(C5H8)n [ER] ⇌ Dolichyl beta-D-glucosyl phosphate_C26H47O9P(C5H8)n [cytosol] | several | - | - | -
D-Glucose ER transport | D-Glucose_C6H12O6 [ER] ⇌ alpha-D-Glucose_C6H12O6 [cytosol] | several | - | - | -
D-Mannose ER transport | D-Mannose_C6H12O6 [ER] ⇌ D-Mannose_C6H12O6 [cytosol] | several | - | - | -

Subsystem: ER transport